1-alkyl-glycerone 3-phosphate (cpd21768) in ModelSEED biochemistry

formula C4H6O6PR, charge -2; SMILES *COCC(=O)COP(=O)([O-])[O-]

Synonyms: 1-ALKYL-GLYCERONE-3-PHOSPHATE; a 1-alkyl-glycerone 3-phosphate; a dihydroxyacetone phosphate alkyl ether; an O-alkylglycerone phosphate; an alkyl-glycerone 3-phosphate

MetaCyc 1-ALKYL-GLYCERONE-3-PHOSPHATE

Formed in:
- 1-ACYL-GLYCERONE-3-PHOSPHATE + Long-chain-alcohols <=> H+ + 1-alkyl-glycerone 3-phosphate + Long-Chain-Carboxylates (rxn19138, EC 2.5.1.26)
- NADP + 1-Alkyl-glycerol-3-phosphate <=> NADPH + H+ + 1-alkyl-glycerone 3-phosphate (rxn42247, EC 1.1.1.101)
- ATP + O-Alkylglycerone <=> ADP + H+ + 1-alkyl-glycerone 3-phosphate (rxn43051, EC 2.7.1.84)
- CPD-415 + Long-chain-alcohols <=> H+ + 1-alkyl-glycerone 3-phosphate + Long-Chain-Fatty-Acids (rxn47814, EC 2.5.1.26)
- NADP + 1-Alkyl-sn-glycerol-3-phosphates <=> NADPH + H+ + 1-alkyl-glycerone 3-phosphate (rxn59013)